Reaction catalysed:
- a 3alpha-hydroxysteroid + NAD(+) = a 3-oxosteroid + NADH + H(+)
- a 3alpha-hydroxysteroid + NADP(+) = a 3-oxosteroid + NADPH + H(+)
Rhea reactions: a 3alpha-hydroxysteroid + NAD(+) = a 3-oxosteroid + NADH + H(+) (RHEA:34779); a 3alpha-hydroxysteroid + NADP(+) = a 3-oxosteroid + NADPH + H(+) (RHEA:34783)

This is EC 1.1.1.213, 3alpha-hydroxysteroid dehydrogenase (Re-specific).
Other names: 3alpha-hydroxysteroid dehydrogenase; 3alpha-hydroxysteroid dehydrogenase (A-specific)
Class: Oxidoreductases (EC 1.-.-.-) > Acting on the CH-OH group of donors (EC 1.1.-.-) > With NAD(+) or NADP(+) as acceptor (EC 1.1.1.-)
Comments:
- The enzyme acts on multiple 3alpha-hydroxysteroids.
- Re-specific with respect to NAD(+) or NADP(+) (cf. EC 1.1.1.50).
- Enzymes whose stereo-specificity with respect to NAD(+) or NADP(+) is not known are described by EC 1.1.1.357.
